Published model iRS605_fixed: ROS Detoxification
Organism: an organism that the file does not name
1 reaction.
The model file names no subsystems; reactions are grouped by the subsystem or pathway that their identifiers have in BiGG, VMH, KEGG or MetaCyc, so a group may be only a fragment of its pathway.

reaction | equation | compartment | EC | gene rule | PMID
catalase | 2 Hydrogen peroxide → 2 H2O + O2 | cytosol | 1.11.1.21, 1.11.1.6 | - | -